# IL27RA
Organism: Homo sapiens
Protein name: Interleukin-27 receptor subunit alpha

Ligands in cell-cell communication lists:
- IL27 (Interleukin-27 subunit alpha): listed by Baccin 2019 (via LIANA), CellTalkDB, Cellinker (via LIANA), ConnectomeDB2025, EMBRACE (via LIANA), Guide to Pharmacology (via LIANA), LRdb, NicheNet v1, NicheNet v2, OmniPath ligrecextra, Qiao 2014, Ramilowski 2015, connectomeDB2020, iTALK; secreted ligand; literature supported; predicted; stimulation; cytokine; PMID 12121660, 17318299, 14764690, 23331499, 36930708, 35579417, 18988627
- EBI3 (Interleukin-27 subunit beta): listed by Baccin 2019 (via LIANA), CellTalkDB, ConnectomeDB2025, EMBRACE (via LIANA), Guide to Pharmacology (via LIANA), LRdb, NicheNet v1, NicheNet v2, OmniPath ligrecextra, Qiao 2014, Ramilowski 2015, connectomeDB2020, iTALK; secreted ligand; literature supported; predicted; stimulation; PMID 12121660, 36930708, 35579417